Pathway: protoheme biosynthesis
Organism: Mycobacterium avium (strain 104)

Class: Porphyrin-containing compound metabolism

Member: Coproporphyrin III ferrochelatase, gene cpfC (MAV_3293), UniProt A0QHT7, EC 4.99.1.9
  coproporphyrin III + Fe(2+) => Fe-coproporphyrin III + 2 H(+) [RHEA:49572]
  Location: Cytoplasm
  Function: Involved in coproporphyrin-dependent heme b biosynthesis. Catalyzes the insertion of ferrous iron into coproporphyrin III to form Fe-coproporphyrin III.
  Evidence for the pathway: by sequence model
